The Endoplasmic Reticulum Retrieval Protein1 (Putative Heavy Metal Transporter) (Rer1) Family (TC 9.B.82)

Transporter Classification Database family. Class 9: Incompletely Characterized Transport Systems; subclass 9.B: Putative transport proteins.

Mutations in the gene encoding the 4 TMS (2 + 2) Rer1 protein in S. cerevisiae (of about 190 aas as are most of its homologues) can be complemented by human NRAMP1 (TC# 2.A.55.2.3), suggesting that it might be a heavy metal efflux pump (Techau et al., 2007). It has homologues in many fungi, animals, plants and other eukaryotes, almost all of about 190 aas. Single oraganisms can have multiple paralogues. Downregulation of Rer1 leads to increased surface localization of Pen2 (a component of the γ-secretase complex), whereas overproduction of Rer1 stabilizes unassembled Pen2. Rer1 is the first identified interaction partner of mammalian transmembrane-based retention/retrieval signals (Kaether et al. 2007). RER1 localizes to the intermediate compartment and the cis-Golgi. From there it returns escaped proteins that are not supposed to leave the endoplasmic reticulum (ER) back to it. Unique about RER1 is its ability to recognize its ligands through binding motifs in its TMSs. Among its substrates are ER-resident proteins, as well as unassembled subunits of multimeric complexes that are retrieved back into the ER, thus guarding the full assembly of their respective complexes. The basic mechanisms for RER1-dependent retrieval are known in yeast, but several important cargoes of RER1 have been described in mammalian cells, and the in vivo role of RER1 is being unveiled by using mouse models. Annaert and Kaether 2020 give an overview of the cell biology of RER1 in different models, discuss its controversial role in the brain, and provide an outlook on future directions for RER1 research.